# Med4, mediator complex subunit 4 (Rattus norvegicus)

Lipid-related gene in the LIPID MAPS Proteome Database (LMP013271). Gene ID 306030. UniProt Q561Q8.

Synonyms: Vdrip;
Alternate names: mediator of RNA polymerase II transcription subunit 4; vitamin D receptor interacting protein; mediator of RNA polymerase II transcription, subunit 4 homolog;
Map Location: 15p11
Function: Component of the Mediator complex, a coactivator involved in the regulated transcription of nearly all RNA polymerase II-dependent genes. Mediator functions as a bridge to convey information from gene-specific regulatory proteins to the basal RNA polymerase II transcription machinery. Mediator is recruited to promoters by direct interactions with regulatory proteins and serves as a scaffold for the assembly of a functional preinitiation complex with RNA polymerase II and the general transcription factors (By similarity)
Similarity: Belongs to the Mediator complex subunit 4 family
Subcellular Location: Nucleus .
Subunit: Component of the Mediator complex, which is composed of MED1, MED4, MED6, MED7, MED8, MED9, MED10, MED11, MED12, MED13, MED13L, MED14, MED15, MED16, MED17, MED18, MED19, MED20, MED21, MED22, MED23, MED24, MED25, MED26, MED27, MED29, MED30, MED31, CCNC, CDK8 and CDC2L6/CDK11. The MED12, MED13, CCNC and CDK8 subunits form a distinct module termed the CDK8 module. Mediator containing the CDK8 module is less active than Mediator lacking this module in supporting transcriptional activation. Individual preparations of the Mediator complex lacking one or more distinct subunits have been variously termed ARC, CRSP, DRIP, PC2, SMCC and TRAP (By similarity)
KEGG pathways: Thyroid hormone signaling pathway
Reactome pathways: Developmental Biology; Fatty acid, triacylglycerol, and ketone body metabolism; Gene Expression; Generic Transcription Pathway; Metabolism; Metabolism of lipids and lipoproteins; PPARA activates gene expression; Regulation of lipid metabolism by Peroxisome proliferator-activated receptor alpha (PPARalpha); Transcriptional regulation of white adipocyte differentiation
GO function: receptor activity (IEA); RNA polymerase II transcription cofactor activity (IEA)
GO process: androgen receptor signaling pathway (IEA); positive regulation of transcription, DNA-templated (IEA); transcription initiation from RNA polymerase II promoter (IEA)
GO component: mediator complex (IEA)
Domains: Mediator complex, subunit Med4